Functions of exercise in AD
Central and Peripheral Metabolic Defects Contribute to the Pathogenesis of Alzheimer's Disease: Targeting Mitochondria for Diagnosis and Prevention. Yunhua Peng, et al. Antioxid Redox Signal.  June 1, 2020;32(16):1188-1236. PMC7196371, F12

Functions of exercise in AD. Exercise improves energy metabolism by centering mitochondria to ameliorate AD pathological progression. (i) Exercise improves the metabolic profile in AD. The induced IGF and VEGF in the periphery pass through the BBB to promote neurogenesis and angiogenesis, respectively. The elevated miR-342-5p crosses the BBB to regulate the axon initial segment. The increased glucose uptake hyperactivates PI3K/AKT signaling to contribute to Tau pathology. Activated β-HB induces BDNF signaling by HDAC2 and HDAC3. BDNF signaling participates in neuroprotective functions, including activating α-secretase, inhibiting β-secretase, promoting neuron survival, and protecting cognition. (ii) Exercise improves mitochondrial remodeling in AD. Exercise induces mitochondrial biogenesis through PGC-1α/FUNDC5 to stimulate the BDNF pathway. Exercise also improves mitochondrial homeostasis by regulating mitochondrial function, autophagy, and, to some extent, mitophagy. Drp-1 levels enhanced by exercise protect against Aβ-induced neurotoxicity and cognitive function. (iii) Exercise decreases inflammation in AD. Some proinflammatory mediators (COX-2 and iNOS) and cytokines (TNF-α, IL-1β, and IL-6) are attenuated by exercise through the p38/MAPK-dependent NF-κB pathway to systemically decrease inflammation. COX-2, cytochrome c oxidase subunit II; MAPK, mitogen-activated protein kinase. Color images are available online.

Automatic matches of the figure's words to Homo sapiens gene names (unchecked): HDAC2, BDNF, HDAC3, IL1B
